Complex: MON1-CCZ1 guanyl-nucleotide exchange factor complex
Organism: Saccharomyces cerevisiae S288C
Complex Portal accession: CPX-1674
Also called: Ccz1-Mon1 complex

Guanyl-nucleotide exchange factor complex required to activate the endosomal GTPase Rab7 required for fusion of multivesicular bodies/late endosomes and of autophagosomes to lysosomes. Maintains proper vacuole morphology in vacuole delivery pathways by regulating fusion of vesicles with the vacuole at the tethering/docking stage. Regulates the SNARE complex during the coordinated priming and docking stages of fusion. May play a role in early-to-late endosome conversion. Mon1 interacts with Rab5 family GTPases and phosphatidylinositol phosphate lipids to recruit the complex to endosomes. For binding to autophagosomes, Ccz1 instead interacts with ATG8 and lipid packing defects.

Gene Ontology: Mon1-Ccz1 complex (GO:0035658); late endosome to vacuole transport via multivesicular body sorting pathway (GO:0032511); vesicle docking (GO:0048278); autophagosome maturation (GO:0097352)

Components:
1. CCZ1 (Vacuolar fusion protein CCZ1, UniProt P38273)
2. MON1 (Vacuolar fusion protein MON1, UniProt P53129)

Evidence: physical interaction evidence used in manual assertion (ECO:0000353); intact:EBI-1200786
References: PMID 36649906